OXTR (oxytocin receptor)
Signalling relations curated in SPIKE. Organism: Homo sapiens.

Member of: Rhodopsin-beta (family)
Upstream: MYC inhibits (-) OXTR by transcription regulation. MYC putative target genes [Zeller 2006, PMID 17093053]